Organism: Ignicoccus hospitalis (strain KIN4/I / DSM 18386 / JCM 14125)

Sub-pathway: NAD(+) from nicotinamide D-ribonucleotide
Step 1 of 1: Nicotinamide-nucleotide adenylyltransferase, gene Igni_0948, UniProt A8AB26, EC 2.7.7.1
  beta-nicotinamide D-ribonucleotide + ATP + H(+) = diphosphate + NAD(+) [RHEA:21360]
  Location: Cytoplasm
  Evidence for the pathway: by sequence model

Pathway: NAD(+) biosynthesis (cofactor biosynthesis) in Ignicoccus hospitalis (strain KIN4/I / DSM 18386 / JCM 14125).
